Type: protein
Organism: Homo sapiens

Curated causal relations that act on it:
1. SRC (Proto-oncogene tyrosine-protein kinase Src) up-regulates the activity of [this protein] by phosphorylation at Tyr215 (SLRYDTSyFVEYFAL).
  Evidence (PMID 22823520; Homo sapiens, T-98G cell): Phosphorylation-site analysis selects c-Src targets, including NDUFV2 (NADH dehydrogenase [ubiquinone] flavoprotein 2) at Tyr(193) of respiratory complex I and [this protein] (succinate dehydrogenase A) at Tyr(215) of complex II. The phosphorylation of these sites by c-Src is supported by an in vivo assay using cells expressing their phosphorylation-defective mutants.
2. FGR (Tyrosine-protein kinase Fgr) acts, with unknown effect, on [this protein] by phosphorylation at Tyr543 (CGKISKLyGDLKHLK), Tyr604 (YKVRIDEyDYSKPIQ).
  Evidence (PMID 17997986; in vitro): Here, we provide evidence that the flavoprotein of succinate dehydrogenase and aconitase are "in vitro" substrates of Fgr tyrosine kinase. Fgr phosphorylates flavoprotein of succinate dehydrogenase at Y535 and Y596 and aconitase at Y71, Y544 and Y665. Further experiments will be necessary to verify if Fgr is the tyrosine kinase responsible for the tyrosine phosphorylation of these proteins in vivo and to elucidate the role of these phosphorylations.

Regulated entity: SDHA
Identifier: P31040
Protein name: Succinate dehydrogenase [ubiquinone] flavoprotein subunit, mitochondrial